MNXR155320: reaction in the MetaNetX namespace

Reaction: CDP-1,2-dioctadecanoylglycerol + diphosphate = 1,2-Diacyl-sn-glycerol dioctadecanoyl + CTP
Not balanced or not checked.
Compounds:
- CDP-1,2-dioctadecanoylglycerol (MNXM1092683; biggM:cdpoctdecglc)
- diphosphate (MNXM11; chebi:33019), HO7P2, charge -3, SMILES [H]OP(=O)([O-])OP(=O)([O-])[O-]
- 1,2-Diacyl-sn-glycerol dioctadecanoyl (MNXM1092849; biggM:dgdi12octdec)
- CTP (MNXM1103718; chebi:37563), C9H12N3O14P3, charge -4, SMILES NC1=NC(=O)N([C@@H]2O[C@H](COP(=O)([O-])OP(=O)([O-])OP(=O)([O-])[O-])[C@@H](O)[C@H]2O)C=C1

The same reaction in each source database:
- BiGG COHG: Diphosphate + CDP-1,2-dioctadecanoylglycerol = CTP C9H12N3O14P3 + 1,2-Diacyl-sn-glycerol dioctadecanoyl
